A model of the pathway involved  in the regulation of hsp16 expression in S.pombe
Expression of hsp16 in response  to nucleotide depletion is regulated via the spc1 MAPK pathway in Schizosaccharomyces pombe. Lorena Taricani, et al. Nucleic Acids Res. 2001 Jul 15;29(14):3030-3040. PMC55794, F5

A model of the pathway involved in the regulation of hsp16 expression in S.pombe. This model is based on results in this study.

Automatic matches of the figure's words to Homo sapiens gene names (unchecked): ATF1, CHPT1, DHDDS, IL6, FURIN, SPCS1, GDNF
